2-aminoethylphosphonate--pyruvate transaminase (gene PHNW, UniProt A6L4N0, HMDBP14038); also called 2-aminoethylphosphonate aminotransferase, AEP transaminase, AEPT

Organism: Phocaeicola vulgatus ATCC 8482
EC: 2.6.1.37
Specific function: Involved in phosphonate degradation.
Domains: Aminotran_5 (PF00266)

Associated metabolites:
phosphonoacetaldehyde

Pathways:
Microbial metabolism in diverse environments (map01120); Phosphonate and phosphinate metabolism (map00440)

Gene Ontology:
Biological process: organic phosphonate catabolic process
Molecular function: 2-aminoethylphosphonate-pyruvate transaminase activity

References:
PMID 17579514